colistin (cpd30704) in ModelSEED biochemistry

formula C52H98N16O13, charge 0, mass 1154.0

Formed in:
- colistin [inside] <=> colistin [outside] (rxn39157)